(R)-3-Hydroxyacyl-[acyl-carrier protein] (cpd11836) in ModelSEED biochemistry

formula C15H27N2O9PRS, charge -1, mass 443.0; SMILES *C[C@@H](O)CC(=O)SCCNC(=O)CCNC(=O)[C@H](O)C(C)(C)COP(=O)([O-])OC[C@H]([NH2+]*)C(*)=O

Synonyms: (3R)-3-Hydroxyacyl-[acyl-carrier protein]; (3R)-3-hydroxyacyl-[acyl-carrier protein]; 3R-hydroxy-meromycolyl-ACP; CH3(CH2)xCHOHCH2CO-S-ACP; OH-ACYL-ACP; a (3R)-3-hydroxyacyl-[acp]; a (3R)-3-hydroxyacyl-[acyl-carrier protein]; a (3R)-hydroxymeromycolyl-[acp]

KEGG C01271; MetaCyc 3R-hydroxy-meromycolyl-ACP, OH-ACYL-ACP; BiGG 3haACP

Formed in:
- NADPH + Acetoacetyl-ACP <=> NADP + (R)-3-Hydroxyacyl-[acyl-carrier protein] (rxn07994, EC 1.1.1.100)
Consumed in:
- NAD + (R)-3-Hydroxyacyl-[acyl-carrier protein] <=> NADH + H+ + 3-Oxoacyl-[acyl-carrier protein] (rxn06236, EC 1.1.1.212)
- NADP + (R)-3-Hydroxyacyl-[acyl-carrier protein] <=> NADPH + H+ + 3-Oxoacyl-[acyl-carrier protein] (rxn06237, EC 1.1.1.100)
- (R)-3-Hydroxyacyl-[acyl-carrier protein] <=> H2O + But-2-enoyl-[acyl-carrier protein] (rxn07981, EC 4.2.1.58)
- (R)-3-Hydroxyacyl-[acyl-carrier protein] <=> H2O + trans-2,3-Dehydroacyl-[acyl-carrier protein] (rxn17757, EC 4.2.1.-)
- 2 (R)-3-Hydroxyacyl-[acyl-carrier protein] <=> 2 ACP + 3-3-HAAs (rxn22122)
- CoA + (R)-3-Hydroxyacyl-[acyl-carrier protein] <=> ACP + D-3-HYDROXYACYL-COA (rxn22134, EC 2.4.1.-)
- Ornithine + (R)-3-Hydroxyacyl-[acyl-carrier protein] <=> ACP + LYSO-ORNITHINE-LIPIDS (rxn22899, EC 2.3.1.-, 2.3.2.30)
- H2O + 2 (R)-3-Hydroxyacyl-[acyl-carrier protein] <=> H+ + 2 ACP + 3-3-HAAs (rxn43776)
- (R)-3-Hydroxyacyl-[acyl-carrier protein] + UDP-3-O-[(3R)-3-hydroxyacyl]-alpha-D-glucosamine <=> H+ + ACP + UDP-2-N,3-O-bis[(3R)-3-hydroxyacyl]-alpha-D-glucosamine (rxn57442)
- (R)-3-Hydroxyacyl-[acyl-carrier protein] + UDP-2-acetamido-3-amino-2,3-dideoxy-alpha-D-glucopyranose <=> ACP + a UDP-2-acetamido-2,3-dideoxy-3-{[(3R)-3-hydroxyacyl]amino}-alpha-D-glucopyranose (rxn57946)
- UDP-N-acetylglucosamine + (R)-3-Hydroxyacyl-[acyl-carrier protein] <=> ACP + UDP-3-O-[(3R)-3-hydroxyacyl]-N-acetyl-alpha-D-glucosamine (rxn58062)